L3mbtl2: innate immunity interactions
Curated in InnateDB. Organism: Mus musculus.

- Dmc1 interacts with L3mbtl2 (physical association; Dmc1 dna). chromatin immunoprecipitation assay, fibroblast, embryonic fibroblast cell line, PMID 21085687
- L3mbtl2 interacts with Rims3 (physical association; Rims3 dna). chromatin immunoprecipitation assay, fibroblast, embryonic fibroblast cell line, PMID 21085687
- Paqr6 interacts with L3mbtl2 (physical association; Paqr6 dna). chromatin immunoprecipitation assay, fibroblast, embryonic fibroblast cell line, PMID 21085687